Caption: The suggested metabolic pathway of B. cereus SSLMC2 for bio-mitigation of CO2 (g)
Paper: Reforming CO2 bio-mitigation utilizing Bacillus cereus from hypersaline realms in pilot-scale bubble column bioreactor. Rachael J. Barla, et al. Sci Rep. 2024;14(NA). PMC10943127, F7
Pathway figure: Suggested metabolic pathway of B
